Regulon: CTRG_04296 regulon
Species: Candida tropicalis MYA 3404
Database: YEASTRACT+
Systematic name: CTRG_04296
Product: 1,3-beta-glucanosyltransferase
Targets: 1 genes: 0 with DNA binding evidence, 1 with expression evidence, 0 with both
Sign: positive means that the factor raises the gene's expression

RT-PCR - wt vs TF mutant (indirect evidence; PMID 29030879). Strain MYA-3404. Condition: Growth on Lee's GlcNAc medium, pH 4, 6h-8h, 25.C. Genes positively regulated (1):
CTRG_03710

RT-PCR - wt vs TF mutant (indirect evidence; PMID 29030879). Strain MYA-3404. Condition: Growth on Lee's GlcNAc medium, pH 6.8, 6h-8h, 25.C. Genes negatively regulated (1):
CTRG_03710
